27-hydroxycholesterol
Macaca mulatta, Comparative Toxicogenomics Database, MeSH C076996

27-hydroxycholesterol results in increased expression of protein:
- ABCA1, NR1H3 (PMID 22156476)

27-hydroxycholesterol results in increased expression of mRNA:
- MYLIP (PMID 22156476)

Interactions in context:
- 27-hydroxycholesterol binds to and results in increased activity of NR1H3 protein (PMID 22156476)
- [27-hydroxycholesterol binds to and results in increased activity of NR1H3 protein] which results in increased export of Cholesterol (PMID 22156476)
